Lipid synthetic pathway
The Fatty Acid Lipid Metabolism Nexus in COVID-19. Jerome E. Tanner, et al. Viruses. 2021 Jan;13(1):90. PMC7826519, F3

Overview of the lipid synthetic pathway. Insulin activation of mitochondrial (MITO) mTORC1 leads to the phosphorylation of S6K1 and lipin-1. Activated S6K1 acts on ER-resident SREBP-1 resulting in SREBP-1 transport to the Golgi, proteolytic maturation by S1P and S2P, with eventual nuclear entry and transcriptional activation of fatty-acid anabolic genes FASN and ACC1. mTORC1 activation of lipin-1 results in release of perinuclear-bound SREBP-1 for further transcriptional activation of fatty-acid anabolic genes. AMPK blocks fatty acid synthesis by acting directly on the ACC1 enzyme, or indirectly by lowering cellular FASN and ACC1 enzymes through deactivation of mTORC1 or by preventing ER SREBP-1 transport/maturation to/at the Golgi and ultimately preventing lipid gene transcription.

Candidate Homo sapiens genes, from OCR of the figure and alias matching: DEPTOR, MTOR, MLST8, SCAP, FASN
